EC 2.3.1.164: isopenicillin-N N-acyltransferase (BRENDA)
Reaction: phenylacetyl-CoA + isopenicillin N + H2O = CoA + penicillin G + L-2-aminohexanedioate
Class: Transferases > Acyltransferases > Transferring groups other than aminoacyl groups
Synonyms: 6-aminopenicillanate acyltransferase, 6-aminopenicillanic acid acyltransferase, 6-aminopenicillinanic acid phenylacetyltransferase, 6-aminopenicillinanic acylase, aatA, aatB, acyl coA:isopenicillin N-acyltransferase, acyl coenzyme A: isopenicillin N acyltransferase, acyl coenzyme A:6-aminopenicillanic acid acyltransferase, acyl-CoA:6-aminopenicillanate acyltransferase, acyl-CoA:6-APA acyltransferase, acyl-CoA:isopenicillin N acyltransferase, acyl-coenzyme A: IPN acyltransferase, acyl-coenzyme A:isopenicillin N acyltransferase, acyl-coenzyme A:isopenicillin N-acyltransferase, acyltransferase, 6-aminopenicillanate, IAT, isopenicillin N acyltransferase, isopenicillin N:acyl CoA acyltransferase, isopenicillin N:acyl-CoA: acyltransferase, isopenicillin-N N-acyltransferase
MetaCyc pathways: penicillin G and penicillin V biosynthesis; penicillin K biosynthesis
KEGG pathways: Biosynthesis of secondary metabolites; Penicillin and cephalosporin biosynthesis

Protein in Penicillium chrysogenum: penDE genes [Tobin 1993, Tobin 1995]; Wis 54-1255 [Fernandez 1994]; SC6140, ATCC 2044, source of native enzyme; penDE genes [Tobin 1994]; high yielding strain [Nielsen 1995]; C103A mutant enzyme which has lost its ability to be processed to the mature heterodimeric protein and thus represents the proenzyme form [Hensgens 2002]; studied in [Fernandez 2003, Yoshida 2005, Lamas-Maceiras 2005, Garcia-Estrada 2008, Kiel 2009, Scheckhuber 2013]; Penicillium chrysogenum npe6 lacks isopenicillin N acyltransferase activity [Ullan 2007]; expression in Hansenula polymorpha [Lutz 2005]; gene penDE [Weber 2012]; aatA (P15802) (gene penDE) [Moreno-Vargas 2012]; penDE (Q3HUS0) [Garcia-Estrada 2013]; aatA (P15802) [Cheng 2016]
Natural substrates and products in Penicillium chrysogenum: phenylacetyl-CoA + isopenicillin N + H2O -> CoA + benzylpenicillin + L-2-aminohexanedioate [Tobin 1994]; phenylacetyl-CoA + isopenicillin N + H2O -> CoA + penicillin G + L-2-aminohexanedioate [Ullan 2007, Garcia-Estrada 2008, Weber 2012, Moreno-Vargas 2012]
Substrates and products in Penicillium chrysogenum: phenylacetyl-CoA + 6-aminopenicillanic acid + H2O -> CoA + benzylpenicillin [Fernandez 1994]; phenylacetyl-CoA + 6-aminopenicillanic acid + H2O -> CoA + benzylpenicillin (acyl-CoA:6-aminopenicillanate acyltransferase activity) [Tobin 1994]; phenylacetyl-CoA + isopenicillin N + H2O -> CoA + benzylpenicillin + L-2-aminohexanedioate (acyl-coenzyme A:isopenicillin N acyltransferase activity, S309 is involved in substrate acylation) [Tobin 1994]; phenoxyacetyl-CoA + isopenicillin N + H2O -> CoA + penicillin V + L-2-aminohexanedioate [Weber 2012]; phenylacetyl-CoA + isopenicillin N + H2O -> CoA + penicillin G + L-2-aminohexanedioate (IAT substitutes the alpha-aminoadipic acid side chain of isopenicillin N by a phenylacetic acid phenolate group from phenylacetyl-CoA) [Moreno-Vargas 2012]
Function in Penicillium chrysogenum: malfunction (penicillin production in high-yielding strains can be further improved by the overexpression of IAT while at very high levels of IAT the precursor 6-aminopenicillic acid accumulates) [Weber 2012]; physiological function (IAT catalyzes a limiting step in high-yielding penicillin production strains) [Weber 2012]; metabolism (in the last step of penicillin biosynthesis, acyl-CoA:isopenicillin N acyltransferase catalyzes the conversion of isopenicillin N to penicillin G) [Moreno-Vargas 2012]; substrate binding structure determined by homology modeling and molecular docking in different snapshots, and refined by molecular dynamic simulations. A site located in the region generated by beta1, beta2 and beta5 strands, which forms part of the central structure of beta-subunit, as the potential binding site of isopenicillin N, which establishes interactions with Cys103, Leu169, Gln172, Asp264, and Arg310, detailed overview [Moreno-Vargas 2012]
Expression in Penicillium chrysogenum: up-regulated (addition of either 1,3-diaminopropane or spermidine leads to a rearrangement of the proteome resulting in an overrepresentation of enzymes involved in the biosynthesis of valine and other precursors (e.g. coenzyme A) of penicillin and to the overrepresentation of the last enzyme of the penicillin pathway, isopenicillin N acyltransferase) [Garcia-Estrada 2013]; up-regulated (in strains overexpressing the genes encoding glyoxalase I and II, the protein levels of isopenicillin N synthase and isopenicillin N acyltransferase are increased) [Scheckhuber 2013]; up-regulated (investigation of the intracellular proteomes of the Penicillium chrysogenum throughout pilot and industrial processes. The level of IPN acyltransferase at 80 h during the industrial process is around 2fold of that during the pilot process, indicating that the industrial process with a higher penicillin production per cell might provide available environments to induce overexpression of IPN acyltransferase and accelerate penicillin formation) [Cheng 2016]
Localisation in Penicillium chrysogenum: peroxisome (colocalization of isopenicillin N-acyltransferase and phenylacetyl-CoA ligase) [Lamas-Maceiras 2005]; peroxisome (both native and recombinant enzyme) [Lutz 2005]; peroxisome [Garcia-Estrada 2008]; microbody [Kiel 2009]
Source tissue in Penicillium chrysogenum: mycelium [Garcia-Estrada 2008]; the protein level of IAT already saturates at low cluster copy numbers, lack of correlation between the protein and transcript levels of the IAT enzyme [Weber 2012]
Post-translational modification in Penicillium chrysogenum: proteolytic modification (the intronless gene is expressed in Escherichia coli and self-processed efficiently into its alpha and beta subunits) [Fernandez 2003]; proteolytic modification (recombinant expression in Hansenula polymorpha give a 40 kDa pre-protein that is processed into an 11 and 29 kDa subunit) [Lutz 2005]; proteolytic modification (the proenzyme is processed autocatalytically to generate two polypeptides forming alpha-subunit and beta-subunit) [Moreno-Vargas 2012]
Variants in Penicillium chrysogenum: S227A (produces uncleaved proenzyme lacking enzyme activity) [Tobin 1994]; S309A (recombinant proenzyme containing S309A is cleaved, however enzyme activity is not observed) [Tobin 1994]; C103S or A or W (C103 is specifically required for recombinant proenzyme cleavage) [Tobin 1995]; T105V (results in a significant inhibition of proenzyme cleavage) [Tobin 1995]; C103S (unprocessed inactive variant of isopenicillin N acyltransferase) [Garcia-Estrada 2008]; in high-yielding penicillin production strains IAT is the limiting factor and that this limitation can be alleviated by a balanced overproduction of this enzyme. Cooverexpression of penDE with gene phl, encoding the phenylacetic acid CoA ligase leading to production of phenoxyacetyl-CoA and penicillin V [Weber 2012]
Subunits in Penicillium chrysogenum: heterodimer (alpha 1 * 11000 + beta 1 * 29000, derived from cleavage of the 40 kDa polypeptide, SDS-PAGE) [Tobin 1993]; heterodimer (beta 1 * 29000, alpha subunit not detected) [Fernandez 1994]; heterodimer (alpha 1 * 11000 + beta 1 * 29000, wild-type and recombinant enzyme, SDS-PAGE) [Tobin 1994]; dimer (alphabeta, 1 * 29000 + 1 * 11000, SDS-PAGE) [Fernandez 2003]; dimer (1 * 11000 + 1 * 29000, SDS-PAGE) [Yoshida 2005]; isopenicillin N-acyltransferase and phenylacetyl-CoA ligase which supplies phenylacetic acid to the N-acyltransferase form a peroxisomal functional complex [Lamas-Maceiras 2005]; recombinant expression in Hansenula polymorpha give a 40 kDa pre-protein that is processed into an 11 and 29 kDa subunit, SDS-PAGE [Lutz 2005]; heterodimer [Garcia-Estrada 2008]; dimer (three-dimensional structure determined by homology modeling and molecular docking in different snapshots, and refined by molecular dynamic simulations, detailed overview. The gene for IAT, penDE, encodes a 357 residue proenzyme with a molecular weight of 40 kDa, which is processed autocatalytically to generate two polypeptides of 102 residues as alpha-subunit and 255 residues as beta-subunit) [Moreno-Vargas 2012]
Molecular weight in Penicillium chrysogenum: 11000 Da (alpha 1 * 11000 + beta 1 * 29000, derived from cleavage of the 40 kDa polypeptide, SDS-PAGE) [Tobin 1993]; 29000 Da (alpha 1 * 11000 + beta 1 * 29000, derived from cleavage of the 40 kDa polypeptide, SDS-PAGE) [Tobin 1993]; 40000 Da (unprocessed precursor polypeptide, proenzyme, SDS-PAGE) [Tobin 1993, Fernandez 1994]; 29000 Da (beta 1 * 29000, alpha subunit not detected) [Fernandez 1994]; 11000 Da (alpha 1 * 11000 + beta 1 * 29000, wild-type and recombinant enzyme, SDS-PAGE) [Tobin 1994]; 29000 Da (alpha 1 * 11000 + beta 1 * 29000, wild-type and recombinant enzyme, SDS-PAGE) [Tobin 1994]; 40000 Da (recominant enzyme SDS-PAGE and Western blot analysis) [Tobin 1995]; 11000 Da (alphabeta, 1 * 29000 + 1 * 11000, SDS-PAGE) [Fernandez 2003]; 29000 Da (alphabeta, 1 * 29000 + 1 * 11000, SDS-PAGE) [Fernandez 2003]; 40000 Da (gel filtration) [Fernandez 2003]; 11000 Da (1 * 11000 + 1 * 29000, SDS-PAGE) [Yoshida 2005]; 29000 Da (1 * 11000 + 1 * 29000, SDS-PAGE) [Yoshida 2005]; 11000 Da (processed protein, subunit alpha, determined by SDS-PAGE and Western blot analysis) [Garcia-Estrada 2008]; 29000 Da (processed protein, subunit beta, determined by SDS-PAGE and Western blot analysis) [Garcia-Estrada 2008]; 40000 Da (isopenicillin N acyltransferase precursor, proacyltransferase, proIAT, determined by SDS-PAGE and Western blot analysis) [Garcia-Estrada 2008]; 28000 Da (SDS-PAGE) [Kiel 2009]; 40000 Da (pro-enzyme) [Moreno-Vargas 2012]
pH optimum in Penicillium chrysogenum: 8 (activity assay) [Garcia-Estrada 2008]
Temperature optimum in Penicillium chrysogenum: 26 °C (activity assay) [Garcia-Estrada 2008]
Crystal structure in Penicillium chrysogenum: hanging-drop vapour-diffusion method, X-ray diffraction, monoclinic space group C2, unit-cell parameteres: a = 231.36 A, b = 68.27 A, c = 151.31 A, beta = 129.6° at -173°C [Hensgens 2002]
Cloning in Penicillium chrysogenum: expressed in Escherichia coli JM109 [Tobin 1993, Tobin 1994, Tobin 1995, Hensgens 2002]; the intronless gene is expressed in Escherichia coli and self-processed efficiently into its alpha and beta subunits [Fernandez 2003]; expression in Escherichia coli [Yoshida 2005]; pPenIAT and pPenIATC103S are used to express the penDE gene in Penicillium chrysogenum, pPBCalphabeta, pDEC103S and palphabeta-DEC103S are used for expression in Escherichia coli [Garcia-Estrada 2008]; gene penDE, lack of correlation between the protein and transcript levels of the IAT enzyme, quantitative real-time PCR expression analysis and gene copy number determination, overexpression of penDE in Penicillium chrysogenum strains DS47274, DS47273, and DS17690, introduction of penDE gene without introns into these strains in a random manner, via the nonhomologous end-joining pathway. Cooverexpression of penDE with gene phl, encoding the phenylacetic acid CoA ligase leading to production of phenoxyacetyl-CoA and penicillin V [Weber 2012]; gene penDE [Moreno-Vargas 2012]
Purification in Penicillium chrysogenum: recombinant wild-type enzyme with a C-terminal His-tag is purified in a single step using Ni2+ affinity chelate chromatography. A combination of 5 mM DTT + 250 mM NaCl + 5 mM EDTA is effective in preventing aggregation of the enzyme [Yoshida 2005]; cell extracts of Penicillium chrysogenum are prepared, Escherichia coli soluble extracts are used for in vitro IAT activity measurement [Garcia-Estrada 2008]
Application in Penicillium chrysogenum: biotechnology (Penicillium chrysogenum npe6 lacking isopenicillin N acyltransferase activity is an excellent host for production of different beta-lactam antibiotics) [Ullan 2007]; synthesis (strategy to improve penicillin biosynthesis by Penicillium chrysogenum by reducing reactive and toxic metabolic byproducts, 2-oxoaldehydes. This is achieved by overexpressing the genes encoding glyoxalase I and II, which results in a 10% increase in penicillin titers relative to the control strain. The protein levels of isopenicillin N synthase and isopenicillin N acyltransferase are increased in the glyoxalase transformants, whereas their transcript levels remains unaltered) [Scheckhuber 2013]
Names used in Penicillium chrysogenum: IAT [Fernandez 2003, Garcia-Estrada 2008, Kiel 2009, Weber 2012, Moreno-Vargas 2012]; acyl coenzyme A: isopenicillin N acyltransferase [Yoshida 2005]; isopenicillin N acyltransferase [Ullan 2007, Garcia-Estrada 2008, Weber 2012, Cheng 2016]; isopenicillin-N N-acyltransferase [Ullan 2007]; isopenicillin N:acyl CoA acyltransferase [Kiel 2009]; acyl coA:isopenicillin N-acyltransferase [Moreno-Vargas 2012]; IPN acyltransferase [Cheng 2016]

Protein in Aspergillus nidulans: studied in [Fernandez 2003, Sproete 2008]
Function in Aspergillus nidulans: metabolism (catalyses final step of penicillin biosynthesis) [Sproete 2008]
Expression in Aspergillus nidulans: down-regulated (transcription factor AnBH1 acting as a repressor of aatA and aatB expression) [Sproete 2008]; up-regulated (transcription factor AnCF acting as an activator of aatA and aatB expression) [Sproete 2008]
Localisation in Aspergillus nidulans: cytoplasm (IAT encoded by the aatB gene, lacking a peroxisomal targeting signal PTS1) [Sproete 2008]; peroxisome (IAT encoded by the aatA gene, containing a peroxisomal targeting signal PTS1) [Sproete 2008]
Post-translational modification in Aspergillus nidulans: ptoIAT overexpressed in Escherichia coli is not self-processed even when treated with Aspergillus nidulans crude extract [Fernandez 2003]
Variants in Aspergillus nidulans: disruption of the aatA gene reduces penicillin production to 20%, the remaining activity is attributed to the product of gene aatB [Sproete 2008]; Overexpression of a mutated aatB-PTS1 gene in an aatA-disruption strain, leading to peroxisomal localization of AatB, increased the penicillin titre more than overexpression of the wild-type aatB. [Sproete 2008]
Molecular weight in Aspergillus nidulans: 40000 Da (gel filtration) [Fernandez 2003]
Cloning in Aspergillus nidulans: overexpression in Escherichia coli, not self-processed even when treated with Aspergillus nidulans crude extract [Fernandez 2003]
Names used in Aspergillus nidulans: IAT [Fernandez 2003, Sproete 2008]; aatA [Sproete 2008]; aatA (gene encoding isopenicillin N acyltransferase) [Sproete 2008]; aatB [Sproete 2008]; aatB (AN6775.3, gene encoding a penicillin V producing activity, which, in contrast to aatA, does not encode a peroxisomal targeting signal PTS1. aatB homologues also exist in non-penicillin-producing fungi and is suggested to be a paralogue of aatA.) [Sproete 2008]; acyl-coenzyme A: IPN acyltransferase [Sproete 2008]; isopenicillin N acyltransferase [Sproete 2008]

Protein in Penicillium chrysogenum DS17690: gene penDE [Weber 2012]; studied in [Scheckhuber 2013]
Natural substrates and products in Penicillium chrysogenum DS17690: phenylacetyl-CoA + isopenicillin N + H2O -> CoA + penicillin G + L-2-aminohexanedioate [Weber 2012]
Substrates and products in Penicillium chrysogenum DS17690: phenoxyacetyl-CoA + isopenicillin N + H2O -> CoA + penicillin V + L-2-aminohexanedioate [Weber 2012]

Protein in Penicillium chrysogenum WIS 54-1255: Wis 54-1255 [Fernandez 1994]
Substrates and products in Penicillium chrysogenum WIS 54-1255: phenylacetyl-CoA + 6-aminopenicillanic acid + H2O -> CoA + benzylpenicillin [Fernandez 1994]

Protein in Penicillium chrysogenum yielding: high yielding strain [Nielsen 1995]

Protein in Penicillium chrysogenum Wisconsin 54-1255: penDE (Q3HUS0) [Garcia-Estrada 2013]

References:
[Tobin 1993] Tobin, M.B.; Baldwin, J.E.; Cole, S.C.J.; Miller, J.R.; Skatrud, P.L.; Sutherland, J.D. The requirement for subunit interaction in the production of Penicillium chrysogenum acyl-coenzyme A:isopenicillin N acyltransferase in Escherichia coli (1993), Gene, 132, 199-206.
[Fernandez 1994] Fernandez, F.J.; Gutierrez, S.; Velasco, J.; Montenegro, E.; Marcos, A.T.; Martin, J.F. Molecular characterization of three loss-of-function mutations in the isopenicillin N-acyltransferase gene (penDE) of Penicillium chrysogenum (1994), J. Bacteriol., 176, 4941-4948.
[Tobin 1994] Tobin, M.B.; Cole, S.C.J.; Kovacevic, S.; Miller, J.R.; Baldwin, J.E.; Sutherland, J.D. Acyl-coenzyme A:isopenicillin N acyltransferase from Penicillium chrysogenum: effect of amino acid substitutions at Ser227, Ser230 and Ser309 on proenzyme cleavage and activity (1994), FEMS Microbiol. Lett., 121, 39-46.
[Nielsen 1995] Nielsen, J.; Jorgensen, H.S. Metabolic control analysis of the penicillin biosynthetic pathway in a high-yielding strain of Penicillium chrysogenum (1995), Biotechnol. Prog., 11, 299-305.
[Tobin 1995] Tobin, M.B.; Cole, S.C.J.; Miller, J.R.; Baldwin, J.E.; Sutherland, J.D. Amino-acid substitutions in the cleavage site of acyl-coenzyme A:isopenicillin N acyltransferase from Penicillium chrysogenum: effect on proenzyme cleavage and activity (1995), Gene, 162, 29-35.
[Hensgens 2002] Hensgens, C.M.H.; Kroezinga, E.A.; van Montfort, B.A.; van der Laan, J.M.; Sutherland, J.D.; Dijkstra, B.W. Purification, crystallization and preliminary x-ray diffraction of Cys103Ala acyl coenzyme A:isopenicillin N acyltransferase from Penicillium chrysogenum (2002), Acta Crystallogr. Sect. D, 58, 716-718.
[Fernandez 2003] Fernandez, F.J.; Cardoza, R.E.; Montenegro, E.; Velasco, J.; Gutierrez, S.; Martin, J.F. The isopenicillin N acyltransferases of Aspergillus nidulans and Penicillium chrysogenum differ in their ability to maintain the 40-kDa ab heterodimer in an undissociated form (2003), Eur. J. Biochem., 270, 1958-1968.
[Yoshida 2005] Yoshida, H.; Hensgens, C.M.; van der Laan, J.M.; Sutherland, J.D.; Hart, D.J.; Dijkstra, B.W. An approach to prevent aggregation during the purification and crystallization of wild type acyl coenzyme A: isopenicillin N acyltransferase from Penicillium chrysogenum (2005), Protein Expr. Purif., 41, 61-67.
[Lamas-Maceiras 2005] Lamas-Maceiras, M.; Vaca, I.; Rodriguez, E.; Casqueiro, J.; Martin, J.F. Amplification and disruption of the phenylacetyl-CoA ligase gene of Penicillium chrysogenum encoding an aryl-capping enzyme that supplies phenylacetic acid to the isopenicillin N acyltransferase (2005), Biochem. J., 395, 147-155.
[Ullan 2007] Ullan, R.V.; Campoy, S.; Casqueiro, J.; Fernandez, F.J.; Martin, J.F. Deacetylcephalosporin C production in Penicillium chrysogenum by expression of the isopenicillin N epimerization, ring expansion, and acetylation genes (2007), Chem. Biol., 14, 329-339.
[Lutz 2005] Lutz, M.V.; Bovenberg, R.A.; van der Klei, I.J.; Veenhuis, M. Synthesis of Penicillium chrysogenum acetyl-CoA:isopenicillin N acyltransferase in Hansenula polymorpha: first step towards the introduction of a new metabolic pathway (2005), FEMS Yeast Res., 5, 1063-1067.
[Garcia-Estrada 2008] Garcia-Estrada, C.; Vaca, I.; Fierro, F.; Sjollema, K.; Veenhuis, M.; Martin, J.F. The unprocessed preprotein form IATC103S of the isopenicillin N acyltransferase is transported inside peroxisomes and regulates its self-processing (2008), Fungal Genet. Biol., 45, 1043-1052.
[Kiel 2009] Kiel, J.A.; van den Berg, M.A.; Fusetti, F.; Poolman, B.; Bovenberg, R.A.; Veenhuis, M.; van der Klei, I.J. Matching the proteome to the genome: the microbody of penicillin-producing Penicillium chrysogenum cells (2009), Funct. Integr. Genomics, 9, 167-184.
[Sproete 2008] Sproete, P.; Hynes, M.J.; Hortschansky, P.; Shelest, E.; Scharf, D.H.; Wolke, S.M.; Brakhage, A.A. Identification of the novel penicillin biosynthesis gene aatB of Aspergillus nidulans and its putative evolutionary relationship to this fungal secondary metabolism gene cluster (2008), Mol. Microbiol., 70, 445-461.
[Weber 2012] Weber, S.S.; Polli, F.; Boer, R.; Bovenberg, R.A.; Driessen, A.J. Increased penicillin production in Penicillium chrysogenum production strains via balanced overexpression of isopenicillin N acyltransferase (2012), Appl. Environ. Microbiol., 78, 7107-7113.
[Moreno-Vargas 2012] Moreno-Vargas, L.; Correa-Basurto, J.; Maroun, R.C.; Fernandez, F.J. Homology modeling of the structure of acyl coA:isopenicillin N-acyltransferase (IAT) from Penicillium chrysogenum. IAT interaction studies with isopenicillin-N, combining molecular dynamics simulations and docking (2012), J. Mol. Model., 18, 1189-1205.
[Garcia-Estrada 2013] Garcia-Estrada, C.; Barreiro, C.; Jami, M.S.; Martin-Gonzalez, J.; Martin, J.F. The inducers 1,3-diaminopropane and spermidine cause the reprogramming of metabolism in Penicillium chrysogenum, leading to multiple vesicles and penicillin overproduction (2013), J. Proteomics, 85, 129-159.
[Scheckhuber 2013] Scheckhuber, C.Q.; Veenhuis, M.; van der Klei, I.J. Improving penicillin biosynthesis in Penicillium chrysogenum by glyoxalase overproduction (2013), Metab. Eng., 18, 36-43.
[Cheng 2016] Cheng, J.S.; Zhao, Y.; Qiao, B.; Lu, H.; Chen, Y.; Yuan, Y.J. Comprehensive profiling of proteome changes provide insights of industrial Penicillium chrysogenum during pilot and industrial penicillin G fermentation (2016), Appl. Biochem. Biotechnol., 179, 788-804 .